Automatic matches of the figure's words to Homo sapiens gene names (unchecked): CTNNB1, APC, RHOA, NLK, CDC42
Automatic matches of the figure's words to Mus musculus gene names (unchecked): Ctnnb1, Apc, Rhoa, Nlk, Cdc42

Caption: Wnt pathway activation and mechanotransduction promotes osteogenesis.Binding of the Wnt ligand to the transmembrane receptor Frizzled (Fzd), forms a complex with LDL Receptor Related Protein 5/6 (LRP5/6), causing Dishevelled (Dvl) to inhibit the function of the Axin/Adenomatous polyposis coli/Glycogen Synthase Kinase-3β (Axin/APC/GSK3β). This frees β-catenin, which can then shuttle to the nucleus. Phosphorylated β-catenin serves as a binding scaffold for TAZ, enabling the degradation of the both TAZ and β-catening via the with β -TrCP/E3 ubiquitin-ligase degradation complex YAP/TAZ provide context-dependent upregulation or downregulation of the canonical Wnt pathway. The Wnt-planar cell polarity (PCP) pathway involves activation of Rho and Rac GTPases as well as ROCK and Jun N-terminal kinase (JNK) to modulate cytoskeletal organization and gene expression that alters cell polarity. This involves signaling through Rac, Rho small GTPases. The Wnt-Ca2+pathway involves binding of Wnt to Fzd, causing G-protein mediated activation of phospholipase C (PLC). IP3 causes release of Ca2+ from the endoplasmic reticulum, which activate CAMKII and Calcineurin, as well as protein kinase C (PKC). These proteins d other downstream effectors like Cdc42, which promote actin polymerization, while NFAT and TAK1 boost the expression of several genes leading to a variety of functions, including osteogenesis. LRP, LDL Receptor Related Protein; Fzd, frizzled; Dvl, Dishevelled, GSK-3β, Glycogen Synthase Kinase-3β; TCF/LCF, transcription factor/lymphoid enhancer-binding factor; Axin/Adenomatous polyposis coli/Glycogen Synthase Kinase-3β (Axin/APC/GSK3β); β -TrCP, β-transducin repeats-containing proteins; DAAM, Disheveled-associated activator of morphogenesis; JNK c-Jun N-terminal kinase; PDE, phosphodiesterase; PKG; protein kinase G; PLC, phospholipase C; IP3, inositol 1,4,5- triphosphate; DAG; Diacylglycerol; PKC, protein kinase C; CAMKII Calcium/calmodulin-dependent protein kinase type II; NFAT, nuclear factor of activated T-cells; TAK1, Transforming growth factor β-activated kinase; Cdc42, cell division control protein 42 homolog
Paper: The Intersection of Mechanotransduction and Regenerative Osteogenic Materials. Anthony A. Bertrand, et al. Adv Healthc Mater. ;9(20):e2000709-e2000709. PMC7864218, F3
Pathway figure: Intersection of Mechanotransduction and Regenerative Osteogenic Materials
